MNXR130676: nicotinamide-nucleotide adenylyltransferase

Reaction: nicotinate beta-D-ribonucleotide + ATP = diphosphate + Nicotinic acid adenine dinucleotide
Not balanced or not checked.
Compounds:
- nicotinate beta-D-ribonucleotide (MNXM1108016; chebi:57502), C11H12NO9P, charge -2, SMILES O=C([O-])C1=CC=C[N+]([C@@H]2O[C@H](COP(=O)([O-])[O-])[C@@H](O)[C@H]2O)=C1
- ATP (MNXM3; chebi:30616), C10H12N5O13P3, charge -4, SMILES NC1=NC=NC2=C1N=CN2[C@@H]1O[C@H](COP(=O)([O-])OP(=O)([O-])OP(=O)([O-])[O-])[C@@H](O)[C@H]1O
- diphosphate (MNXM11; chebi:33019), HO7P2, charge -3, SMILES [H]OP(=O)([O-])OP(=O)([O-])[O-]
- Nicotinic acid adenine dinucleotide (MNXM168696; sabiorkM:26791), C21H27N6O15P2, charge 0, SMILES NC1=C2N=CN(C3OC(COP(=O)(O)OP(=O)(O)OCC4OC(N5[CH]C=CC(C(=O)O)=C5)C(O)C4O)C(O)C3O)C2=NC=N1
EC numbers: 2.7.7.1 (nicotinamide-nucleotide adenylyltransferase)

The same reaction in each source database:
- SABIO-RK 11646: ATP + Nicotinic acid mononucleotide = Diphosphate + Nicotinic acid adenine dinucleotide
